L-valine:pyruvate aminotransferase
KEGG reaction R01215

[Equation]
L-Valine + Pyruvate <=> 3-Methyl-2-oxobutanoic acid + L-Alanine

[Compounds]
* Pyruvate (C00022, C3H4O3)
* L-Alanine (C00041, C3H7NO2)
* 3-Methyl-2-oxobutanoic acid (C00141, C5H8O3)
* L-Valine (C00183, C5H11NO2)

[Substrate-product pairs]
* Pyruvate / L-Alanine (RC00008)
* 3-Methyl-2-oxobutanoic acid / L-Valine (RC00036)

[Pathways]
* Valine, leucine and isoleucine biosynthesis (map00290)
* Metabolic pathways (map01100)
* Biosynthesis of secondary metabolites (map01110)

[Enzymes]
* valine---pyruvate transaminase (EC 2.6.1.66)

[Orthologs]
* valine--pyruvate aminotransferase (avtA, K00835): E. coli avtA
* alanine-synthesizing transaminase (alaA, K14260): E. coli alaA

[Cross-references]
* RHEA: 22915
